Relations of Homo sapiens BBX in Comparative Toxicogenomics Database, through Pathway Commons
Pathway Commons computed the links between genes from records about chemicals. Many just mean that two genes share a chemical or a treatment in the cited papers.

BBX has its expression controlled by NOG [PMID 27188386].
BBX has its state changed by ABCB1 [PMID 25728017, 28903495]; ALAD [PMID 16341691, 19515364, 20510440, 28903495, 30025905, 30081045]; ALDH2 [PMID 28212632, 28903495]; BACH1 [PMID 28903495, 36096218]; GCLM [PMID 25728017, 28903495]; GSTT1 [PMID 25728017, 28903495]; HECTD4 [PMID 28212632, 28903495]; MT2A [PMID 22005883, 28903495]; MYL2 [PMID 28212632, 28903495]; OGA; SLC11A2 [PMID 25483413, 28903495]; SLC4A7 [PMID 17687451, 28903495]; STIM1 [PMID 24953315, 28903495]; TRPC1 [PMID 24953315, 28903495]; VDR [PMID 19515364, 20692022, 23433214, 28903495].
BBX is affected by (-)-epigallocatechin 3-gallate [PMID 22079256]; 17beta-estradiol [PMID 21185374]; 17beta-hydroxy-5alpha-androstan-3-one [PMID 29581250]; 2-methylcholine [PMID 21179406]; 2-palmitoylglycerol [PMID 37199045]; 3-methylcholanthrene [PMID 20348232]; CGP 52608 [PMID 28238834]; Delta(9)-tetrahydrocannabinol [PMID 16597638]; FR900359 [PMID 37730182]; N(alpha)-methyl-L-tryptophan [PMID 31054353]; Selenium [PMID 19244175]; Vitamin E [PMID 19244175]; acrolein [PMID 32699268]; aflatoxin B1 [PMID 30157460]; alpha-pinene [PMID 32699268]; aristolochic acid A [PMID 33212167]; benzo[a]pyrene [PMID 19770486, 20064835, 27901495, 30157460]; benzo[a]pyrene diol epoxide I [PMID 20018196]; benzo[e]pyrene [PMID 30157460]; cadmium dichloride [PMID 18974090, 26472689]; caffeine [PMID 35688186]; copper(II) sulfate [PMID 19549813]; coumarin [PMID 35688186]; dorsomorphin [PMID 27188386]; doxorubicin [PMID 29803840].
BBX is affected by enzyme inhibitor [PMID 23301498]; geraniol [PMID 27683099]; lead(0) [PMID 28903495]; levonorgestrel [PMID 19074003]; methapyrilene [PMID 30157460]; methylmercury chloride [PMID 28001369]; ozone [PMID 32699268]; paracetamol [PMID 21420995]; potassium chromate [PMID 22079256]; testosterone enanthate [PMID 17440010]; testosterone undecanoate [PMID 19074003]; trichostatin A [PMID 24935251, 26272509, 27188386]; urethane [PMID 28818685]; valproic acid [PMID 19101580, 23179753, 25979313, 26272509, 28001369, 29427782]; volatile organic compound [PMID 32699268]; zoledronic acid [PMID 20977926].
BBX is in a complex with AHR; RORA.